Relations of Homo sapiens ZNF860 in Comparative Toxicogenomics Database, through Pathway Commons

ZNF860 is affected by Licochalcone B [PMID 33647349]; N(alpha)-methyl-L-tryptophan [PMID 31054353]; aflatoxin B1 [PMID 27153756]; benzo[a]pyrene [PMID 27901495, 32234424]; ethylparaben [PMID 37690743]; temozolomide [PMID 31758290]; urethane [PMID 28818685].